Pathway: chlorophyll biosynthesis
Organism: Euphorbia esula (Leafy spurge)

Class: Porphyrin-containing compound metabolism

Member: Magnesium-protoporphyrin IX monomethyl ester [oxidative] cyclase, chloroplastic, gene CRD1, UniProt Q945B7, EC 1.14.13.81
  Mg-protoporphyrin IX 13-monomethyl ester + 3 NADPH + 3 O2 + 2 H(+) = 3,8-divinyl protochlorophyllide a + 3 NADP(+) + 5 H2O [RHEA:33235]
  Cofactors: Fe cation
  Location: Plastid, chloroplast
